CORO2B (Homo sapiens): relations recorded in Comparative Toxicogenomics Database
Pathway Commons computed the links between genes from records about chemicals. Many just mean that two genes share a chemical or a treatment in the cited papers.

CORO2B has its expression controlled by INS [PMID 28628672]; TGFB1 [PMID 30165855].
CORO2B is affected by 17beta-estradiol [PMID 30165855]; 3-isobutyl-1-methyl-7H-xanthine [PMID 28628672]; Aflatoxin B2 alpha [PMID 30157460]; CGP 52608 [PMID 28238834]; Delta(9)-tetrahydrocannabinol [PMID 29691375]; FR900359 [PMID 37730182]; S-(1,2-dichlorovinyl)-L-cysteine [PMID 35811015]; T-2 toxin [PMID 31863870]; aflatoxin B1 [PMID 30157460]; all-trans-retinoic acid [PMID 23724009, 33167477]; benzo[a]pyrene [PMID 20106945, 21632981, 27901495]; benzo[a]pyrene diol epoxide I [PMID 20382639]; benzo[e]pyrene [PMID 30157460]; bisphenol A [PMID 28628672, 31601247]; bisphenol F [PMID 31601247]; butanal [PMID 26079696]; cisplatin [PMID 27392435]; clothianidin [PMID 31626844]; cyclosporin A [PMID 21632981, 25562108]; deoxynivalenol [PMID 31863870]; dexamethasone [PMID 28628672]; diallyl trisulfide [PMID 34995734]; fulvestrant [PMID 31601247]; hexadecanoic acid [PMID 32347412]; indometacin [PMID 28628672].
CORO2B is affected by lipopolysaccharide [PMID 35811015]; methapyrilene [PMID 30157460]; nickel atom [PMID 25583101]; nickel sulfate [PMID 22714537]; potassium chromate [PMID 22714537]; quercetin [PMID 21632981]; silicon dioxide [PMID 25895662]; sunitinib [PMID 31533062]; tris(2-butoxyethyl) phosphate [PMID 29024780]; urethane [PMID 28818685]; valproic acid [PMID 19101580]; vorinostat [PMID 27188386].
CORO2B is in a complex with RORA.